hsa-miR-367*
Organism: Homo sapiens
Identifier: MIMAT0004686

Regulation collected from pathway and interaction resources:
POU5F1 (POU domain, class 5, transcription factor 1) induces transcription of hsa-miR-367* [ENCODE, TransmiR; PMID 18710938, 18725401]
SOX2 (Transcription factor SOX-2) induces transcription of hsa-miR-367* [TransmiR; PMID 18710938, 18725401]
JMJD1C (Jumonji domain-containing protein 1C) induces transcription of hsa-miR-367* [TransmiR; PMID 24318875]
NANOG (Homeobox protein NANOG) induces transcription of hsa-miR-367* [TransmiR; PMID 24040406]
SMAD1 (SMAD family member 1) represses transcription of hsa-miR-367* [TransmiR; PMID 22988237]
SMAD4 (SMAD family member 4) represses transcription of hsa-miR-367* [TransmiR; PMID 22988237]
ZFP42 (Zinc finger protein 42 homolog) induces transcription of hsa-miR-367* [TransmiR; PMID 18725401]